Organism: Homo sapiens
Cofactors: Zinc (II) ion
EC: 6.1.1.16

## Reactions catalysed
Adenosine triphosphate + L-Cysteine + tRNA(Cys) => Adenosine monophosphate + Pyrophosphate + L-Cysteinyl-tRNA(Cys)

Enzyme or complex: Probable cysteine--tRNA ligase, mitochondrial (CARS2, UniProt Q9HA77)